MNXR130143: streptopain

Reaction: AG-3-nitrotyrosine (MNXM162303) + 2-Aminobenzoyl-AAK (MNXM165675) = 2-Aminobenzoyl-AAKAG-3-nitrotyrosine (MNXM165676) + H2O (WATER)
Not balanced or not checked.
Compounds:
- AG-3-nitrotyrosine (MNXM162303; sabiorkM:26027)
- 2-Aminobenzoyl-AAK (MNXM165675; sabiorkM:26054)
- 2-Aminobenzoyl-AAKAG-3-nitrotyrosine (MNXM165676; sabiorkM:26055)
- H2O (WATER; mnx:WATER), H2O, charge 0, SMILES [H]O[H]
EC numbers: 3.4.22.10 (streptopain)

The same reaction in each source database:
- SABIO-RK 10906: H2O + 2-Aminobenzoyl-AAKAG-3-nitrotyrosine = AG-3-nitrotyrosine + 2-Aminobenzoyl-AAK
